CellML model, repository ModelEngineering/ExplorerSB: Modelling Sarcoplasmic Reticulum Calcium APTase and its Regulation in Cardiac Myocytes

Publication: PMID 19414452

This CellML model runs in PCenv, and OpenCell to recreate the published results, but not COR because of the presence of the modulo operator. This model describes the SERCA pump coupled to a reduced cardiac myocyte, and is based on the original matlab code dy_reduced_myocyte. It describes the long action potential, another version describes the short AP.
ABSTRACT: When developing large-scale mathematical models of physiology, some reduction in complexity is necessarily required to maintain computational efficiency. A prime example of such an intricate cell is the cardiac myocyte. For the predictive power of the cardiomyocyte models, it is vital to accurately describe the calcium transport mechanisms, since they essentially link the electrical activation to contractility. The removal of calcium from the cytoplasm takes place mainly by the Na(+)/Ca(2+) exchanger, and the sarcoplasmic reticulum Ca(2+) ATPase (SERCA). In the present study, we review the properties of SERCA, its frequency-dependent and beta-adrenergic regulation, and the approaches of mathematical modelling that have been used to investigate its function. Furthermore, we present novel theoretical considerations that might prove useful for the elucidation of the role of SERCA in cardiac function, achieving a reduction in model complexity, but at the same time retaining the central aspects of its function. Our results indicate that to faithfully predict the physiological properties of SERCA, we should take into account the calcium-buffering effect and reversible function of the pump. This 'uncomplicated' modelling approach could be useful to other similar transport mechanisms as well.
The original paper reference is cited below:
Modelling Sarcoplasmic Reticulum Calcium APTase and its Regulation in Cardiac Myocytes, Jussi T. Koivumaki, Jouni Takalo, Topi Korhonen, Pasi Tavi, Matti Weckstrom, 2009, Phil. Trans. R. Soc. A, volume 367, 2181-2202. PubMed ID: 19414452

Component environment
  t_modulo = rem(time, 1000)
Component general_parameters
  values: Acap = 0.0001534 cm2, V_myo = 2.584e-05 uL, C_m = 1 uF per cm2, F = 96.5 C per mmole, T = 298 kelvin, R = 8.314 J per K per mol, CaM_tot = 24 uM, Km_CaM = 2.38 uM, Ca_o = 1000 uM, Na_o = 140000 uM, Ca_NSR = 760 uM, J_leak = 0.0003 uM per msec
Component action_potential
  values: t1 = 0.5 msec, t2 = 200 msec, p = 2, A = 135 mV, A1 = 110 msec, rest = -90 mV
  V = rest + A * (1 - exp((-t_modulo) / t1))^p * exp((-t_modulo) / t2) * (1 - t_modulo^10 / (A1^10 + t_modulo^10))
Component calcium_input
  values: Ca_tau1 = 1.5 msec, Ca_tau2 = 7.5 msec, Ca_pow = 2, Ca_amp = 10 uM per msec
  tcalcium = {0 if t_modulo - 1.2 <= 0; otherwise t_modulo - 1.2}
  Ca_input = Ca_amp * (1 - exp((-tcalcium) / Ca_tau1))^Ca_pow * exp((-tcalcium) / Ca_tau2)
Component NCX_current
  values: Na_i = 10000 uM, KmNa = 87500 uM, KmCa = 1380 uM, ksat = 0.1, eta = 0.35, kNaCa = 950 uA per uF
  INaCa = kNaCa / ((KmNa^3 + Na_o^3) * (KmCa + Ca_o) * (1 + ksat * exp((eta - 1) * V * F / (R * T)))) * (exp(eta * V * F / (R * T)) * Na_i^3 * Ca_o - exp((eta - 1) * V * F / (R * T)) * Na_o^3 * Ca_cyt)
Component serca_parameters
  values: SERCA_TOT = 20 uM, CaMKII_reg = 0.1, PKA_reg = 0.1, PSR = 1, Kmf_PLBKO = 0.15 uM, Kmf_PLB = 0.15 uM, Kmr_PLBKO = 2500 uM, Kmr_PLB = 1110 uM, PLB_tot = 1 uM, kplb_pos = 1 per msec, kplb_neg = 6.8 per msec
  EC_50_fwd = (Kmf_PLBKO + Kmf_PLB * PSR * PLB_dephosph / 1) * (1 + 0.27 * CaMKII_reg)
  EC_50_rev = Kmr_PLBKO - Kmr_PLB * PSR * PLB_dephosph / 1
Component transition_parameters
  values: br_serca_sr = 0.00625 per msec
  br_cyt_serca = 1000 * br_serca_sr
  k_cyt_serca = br_cyt_serca * (1 + 0.7 * CaMKII_reg)
  k_serca_cyt = EC_50_fwd^2 * br_cyt_serca
  k_serca_sr = br_serca_sr * (1 + 0.7 * CaMKII_reg)
  k_sr_serca = br_serca_sr / EC_50_rev^2
Component calcium_fluxes
  J_cyt_serca = k_cyt_serca * Ca_cyt^2 * (SERCA_TOT - Ca_serca) - k_serca_cyt * Ca_serca
  J_serca_sr = k_serca_sr * Ca_serca - k_sr_serca * Ca_NSR^2 * (SERCA_TOT - Ca_serca)
  J_up = J_cyt_serca - J_serca_sr
Component calcium_buffering
  values: LTRPN_tot = 70 uM, kltrpn_pos = 0.1 per uM per msec, kltrpn_neg = 0.06 per msec
  B_i = (1 + CaM_tot * Km_CaM / (Km_CaM + Ca_cyt)^2)^(-1)
  J_LTRPN = kltrpn_pos * Ca_cyt * (LTRPN_tot - LTRPN) - kltrpn_neg * LTRPN
Component differential_equations
  values: Ca_cyt = 0.1 uM, LTRPN = 11 uM, PLB_dephosph = 0.1 uM, Ca_serca = 5 uM
  d(Ca_cyt)/dtime = B_i * (INaCa * Acap * C_m / (2 * V_myo * F) - J_cyt_serca + J_leak + Ca_input - J_LTRPN)
  d(LTRPN)/dtime = kltrpn_pos * Ca_cyt * (LTRPN_tot - LTRPN) - kltrpn_neg * LTRPN
  d(PLB_dephosph)/dtime = kplb_pos * (PLB_tot - PLB_dephosph) - kplb_neg * (CaMKII_reg + PKA_reg)^2 * PLB_dephosph
  d(Ca_serca)/dtime = J_cyt_serca - J_serca_sr